RHEA:39275: (2E,15Z)-tetracosadienoyl-CoA + NADPH + H(+) = (15Z)-tetracosenoyl-CoA + NADP(+)

Left side:
- (2E,15Z)-tetracosadienoyl-CoA [(2E,15Z)-tetracosadienoyl-CoA(4−)]: CHEBI:76393; formula C45H74N7O17P3S, charge -4; SMILES CCCCCCCC/C=C\CCCCCCCCCCC/C=C/C(=O)SCCNC(=O)CCNC(=O)[C@H](O)C(C)(C)COP(=O)([O-])OP(=O)([O-])OC[C@H]1O[C@@H](n2cnc3c(N)ncnc32)[C@H](O)[C@@H]1OP(=O)([O-])[O-]
- NADPH [NADPH(4−)]: CHEBI:57783; formula C21H26N7O17P3, charge -4; SMILES NC(=O)C1=CN([C@@H]2O[C@H](COP(=O)([O-])OP(=O)([O-])OC[C@H]3O[C@@H](n4cnc5c(N)ncnc54)[C@H](OP(=O)([O-])[O-])[C@@H]3O)[C@@H](O)[C@H]2O)C=CC1
- H(+) [hydron]: CHEBI:15378; formula H, charge 1; SMILES [H+]
Right side:
- (15Z)-tetracosenoyl-CoA [(15Z)-tetracosenoyl-CoA(4−)]: CHEBI:74128; formula C45H76N7O17P3S, charge -4; SMILES CCCCCCCC/C=C\CCCCCCCCCCCCCC(=O)SCCNC(=O)CCNC(=O)[C@H](O)C(C)(C)COP(=O)([O-])OP(=O)([O-])OC[C@H]1O[C@@H](n2cnc3c(N)ncnc32)[C@H](O)[C@@H]1OP(=O)([O-])[O-]
- NADP(+) [NADP(3−)]: CHEBI:58349; formula C21H25N7O17P3, charge -3; SMILES NC(=O)c1ccc[n+]([C@@H]2O[C@H](COP(=O)([O-])OP(=O)([O-])OC[C@H]3O[C@@H](n4cnc5c(N)ncnc54)[C@H](OP(=O)([O-])[O-])[C@@H]3O)[C@@H](O)[C@H]2O)c1
Reaction SMILES (left to right): CCCCCCCC/C=C\CCCCCCCCCCC/C=C/C(=O)SCCNC(=O)CCNC(=O)[C@H](O)C(C)(C)COP(=O)([O-])OP(=O)([O-])OC[C@H]1O[C@@H](N2C=NC3=C2N=CN=C3N)[C@H](O)[C@@H]1OP(=O)([O-])[O-].NC(=O)C1=CN([C@@H]2O[C@H](COP(=O)([O-])OP(=O)([O-])OC[C@H]3O[C@@H](N4C=NC5=C4N=CN=C5N)[C@H](OP(=O)([O-])[O-])[C@@H]3O)[C@@H](O)[C@H]2O)C=CC1.[H+]>>CCCCCCCC/C=C\CCCCCCCCCCCCCC(=O)SCCNC(=O)CCNC(=O)[C@H](O)C(C)(C)COP(=O)([O-])OP(=O)([O-])OC[C@H]1O[C@@H](N2C=NC3=C2N=CN=C3N)[C@H](O)[C@@H]1OP(=O)([O-])[O-].NC(=O)C1=CC=C[N+]([C@@H]2O[C@H](COP(=O)([O-])OP(=O)([O-])OC[C@H]3O[C@@H](N4C=NC5=C4N=CN=C5N)[C@H](OP(=O)([O-])[O-])[C@@H]3O)[C@@H](O)[C@H]2O)=C1
Status: approved, chemically balanced.
Gene Ontology function: GO:0019166 trans-2-enoyl-CoA reductase (NADPH) activity
Specific form of: a very-long-chain 2,3-saturated fatty acyl-CoA + NADP(+) = a very-long-chain (2E)-enoyl-CoA + NADPH + H(+) (RHEA:14473)

Literature: PMID:12482854
